MNXR97727: Dolichyl phosphate mannose protein mannosyltransferase endoplasmic reticular

Reaction: Dolichol phosphate + Mannan = Dolichyl phosphate D mannose
Not balanced or not checked.

The same reaction in each source database:
- BiGG DOLPMMer (Dolichyl phosphate mannose protein mannosyltransferase endoplasmic reticular): Dolichol phosphate C15H27O4P + H+ + Mannan C6H10O5 = Dolichyl phosphate D mannose C21H38O9P
